# TGF
Organism: Homo sapiens
Source: ICELLNET, subfamily

Members (41):
1. ACVR1, ACVR1B, ACVR1C, ACVR2A, ACVR2B, ACVRL1, AMH, AMHR2, BMP10, BMP15, BMP2, BMP4, BMP5, BMP6, BMP7, BMP8A, BMP8B, BMPR1A, BMPR1B, BMPR2, GDF1, GDF10, GDF11, GDF15, GDF2, GDF3, GDF5, GDF6, GDF7, GDF9, GFRAL, INHBA, INHBB, MSTN, NODAL, SCD5, TGFB1, TGFB2, TGFB3, TGFBR1, TGFBR2